# GDF1
Organism: Homo sapiens
Identifier: P27539
Protein name: Embryonic growth/differentiation factor 1

Regulation collected from pathway and interaction resources:
- Signalling regulators without a cited paper, each activates GDF1: FST [CellChatDB-cofactors]
- Signalling regulators without a cited paper, each inhibits GDF1: INHBA, INHBB, INHBC, INHBE, LEFTY1, LEFTY2 [CellChatDB-cofactors]

Intercellular roles and location: ecm, ligand, secreted
SignaLink pathways: TGF